Slc24a2 (MGI:MGI:1923626)
GO-CAM causal activity model. Organism: Mus musculus.

Annotated activities:
- Slc24a2 has calcium channel activity; occurs in cerebral cortex; occurs in neuron [PMID 16407245]
- Slc24a2 has calcium, potassium:sodium antiporter activity [PMID 18166528]
- Slc24a2 acts causally upstream of or within calcium ion transport (occurs in neuron; occurs in cerebral cortex) [PMID 16407245]
- Slc24a2 acts causally upstream of or within memory [PMID 16407245]
- Slc24a2 acts causally upstream of or within learning [PMID 16407245]
- Slc24a2 acts causally upstream of or within intracellular calcium ion homeostasis (occurs in neuron) [PMID 16407245]
- Slc24a2 acts causally upstream of or within monoatomic ion transmembrane transport [PMID 18166528]
- Slc24a2 acts causally upstream of or within long-term synaptic potentiation [PMID 16407245]
- Slc24a2 acts causally upstream of or within long-term synaptic depression [PMID 16407245]
Other statements:
- Slc24a2 (located in membrane) [PMID 16407245]